MNXR150646: beta-amyrin,[reduced NADPH---hemoprotein reductase]:oxygen oxidoreductase (hydroxylating)

Reaction: beta-amyrin + 2 [Reduced NADPH---hemoprotein reductase] + 2 O2 = 11-oxo-beta-amyrin + 2 [Oxidized NADPH---hemoprotein reductase] + 3 H2O
Not balanced or not checked.
Compounds:
- beta-amyrin (MNXM1077; chebi:10352), C30H50O, charge 0, SMILES CC1(C)CC[C@]2(C)CC[C@]3(C)C(=CC[C@@H]4[C@@]5(C)CC[C@H](O)C(C)(C)[C@@H]5CC[C@]43C)[C@@H]2C1
- [Reduced NADPH---hemoprotein reductase] (MNXM728239; keggC:C03024)
- O2 (MNXM735438; chebi:15379), O2, charge 0, SMILES O=O
- 11-oxo-beta-amyrin (MNXM1371460; chebi:63184), C30H48O2, charge 0, SMILES CC1(C)CC[C@]2(C)CC[C@]3(C)C(=CC(=O)[C@@H]4[C@@]5(C)CC[C@H](O)C(C)(C)[C@@H]5CC[C@]43C)[C@@H]2C1
- [Oxidized NADPH---hemoprotein reductase] (MNXM729103; keggC:C03161)
- H2O (WATER; mnx:WATER), H2O, charge 0, SMILES [H]O[H]
EC numbers: 1.14.14.152 (beta-amyrin 11-oxidase)

The same reaction in each source database:
- KEGG R09817 (beta-amyrin,[reduced NADPH---hemoprotein reductase]:oxygen oxidoreductase (hydroxylating)): beta-Amyrin + 2 [Reduced NADPH---hemoprotein reductase] + 2 Oxygen <=> 11-Oxo-beta-amyrin + 3 H2O + 2 [Oxidized NADPH---hemoprotein reductase]
